Organism: Mus musculus
Source: miRTarBase
Content: experimentally tested microRNA to target interactions; genes are those of the organism named

Weak evidence from HITS-CLIP, PMID 21258322 (4):
Mylk4 Tmem234 Uba1y Zfp780b

Weak evidence from HITS-CLIP, PMID 23142080 (1):
- 5730455P16Rik (RIKEN cDNA 5730455P16 gene)

Weak evidence from HITS-CLIP, PMID 23597149 (1):
Zfp449

Weak evidence from HITS-CLIP, PMID 25083871 (5):
Asap3 Cdc42ep3 Cep97 Eno2 Plxna4

Weak evidence from HITS-CLIP, PMID 26203562 (2):
Atp2b1, Rbbp4

microRNA: mmu-miR-5121
